Bbs10, Bbs1, Cep290, Alms1 mouse PMID:31302159
Organism: Mus musculus
Type: Gene Ontology causal activity model
Gene products: Alms1, Bbs1, Bbs10, Cep290

Activities:
1. activity of Bbs10 [PMID 31302159]
   occurs in: photoreceptor cell [PMID 31302159]
   is causally upstream of or within intracellular protein localization [PMID 31302159]
2. activity of Bbs1 [PMID 31302159]
   occurs in: photoreceptor cell [PMID 31302159]
   is causally upstream of or within intracellular protein localization [PMID 31302159]
3. activity of Cep290 [PMID 31302159]
   occurs in: photoreceptor cell [PMID 31302159]
   is causally upstream of or within intracellular protein localization [PMID 31302159]
4. activity of Bbs10 [PMID 31302159]
   occurs in: photoreceptor cell [PMID 31302159]
   is causally upstream of or within response to endoplasmic reticulum stress [PMID 31302159]
5. activity of Bbs1 [PMID 31302159]
   occurs in: photoreceptor cell [PMID 31302159]
   is causally upstream of or within response to endoplasmic reticulum stress [PMID 31302159]
6. activity of Cep290 [PMID 31302159]
   occurs in: photoreceptor cell [PMID 31302159]
   is causally upstream of or within response to endoplasmic reticulum stress [PMID 31302159]
7. activity of Bbs10 [PMID 31302159]
   is causally upstream of or within retina development in camera-type eye [PMID 31302159]
8. activity of Bbs1 [PMID 31302159]
   is causally upstream of or within retina development in camera-type eye [PMID 31302159]
9. activity of Cep290 [PMID 31302159]
   is causally upstream of or within retina development in camera-type eye [PMID 31302159]
10. activity of Alms1 [PMID 31302159]
   is causally upstream of or within retina development in camera-type eye [PMID 31302159]